Disease: Glycogen storage disease of heart
KEGG disease H01956
Category: Inherited metabolic disorder

Glycogen storage disease of heart (GSDH) is an autosomal dominant disorder of glycogen metabolism. This disease is caused by mutations in the PRKAG2 gene, which encodes gamma-2 subunit of AMPK. It is characterized by fatal infantile cardiomyopathy, often associated with apparent phosphorylase b kinase deficiency.

[Genes]
  PRKAG2 (protein kinase AMP-activated non-catalytic subunit gamma 2)

[Pathways]
  Insulin signaling pathway (hsa04910)
  Glucagon signaling pathway (hsa04922)
  AMPK signaling pathway (hsa04152)

[Parent group]
  Glycogen storage disease

[Classification]
  Human diseases in ICD-11 classification > 05 Endocrine, nutritional or metabolic diseases > Metabolic disorders > Inborn errors of metabolism > 5C51  Inborn errors of carbohydrate metabolism

[Cross-references]
  ICD-11: 5C51.3
  MeSH: C564888
  OMIM: 261740

[References]
  Burwinkel B et al. Fatal congenital heart glycogenosis caused by a recurrent activating R531Q mutation in the gamma 2-subunit of AMP-activated protein kinase (PRKAG2), not by phosphorylase kinase deficiency. Am J Hum Genet 76:1034-49 (2005) doi:10.1086/430840
  Akman HO et al. Fatal infantile cardiac glycogenosis with phosphorylase kinase deficiency and a mutation in the gamma2-subunit of AMP-activated protein kinase. Pediatr Res 62:499-504 (2007) doi:10.1203/PDR.0b013e3181462b86
